A compound

Properties:
  Formula: C6H12O6
  Exact mass: 180.0634
  Mol weight: 180.16

Reactions:
  beta-L-Galactose 1-phosphate + H2O <=> this compound + Orthophosphate (R07674, EC 3.1.3.93)
  this compound + NAD+ <=> L-Galactono-1,4-lactone + NADH + H+ (R07675, EC 1.1.1.122, 1.1.1.316)
  this compound + NADP+ <=> L-Galactono-1,5-lactone + NADPH + H+ (R12156, EC 1.1.1.-)

Pathways:
  Ascorbate and aldarate metabolism (map00053)
  Metabolic pathways (map01100)
  Biosynthesis of secondary metabolites (map01110)
  Biosynthesis of cofactors (map01240)

Modules:
  Ascorbate biosynthesis, plants, fructose-6P => ascorbate (M00114)

Classification:
  Compounds with biological roles > Carbohydrates > Monosaccharides > Aldoses
  Nucleotide sugars [br08020.html] > Monosaccharides vs nucleotides

Name of this compound: L-Galactose
KEGG compound C01825

Comment:
  Galactose
  D-Galactose

Cross-references:
  CAS: 15572-79-9
  PubChem: 4948
  ChEBI: 42905
  PDB-CCD: GIV[PDBj] GXL[PDBj]
  J-GLOBAL: J92.789I
